RGL2 (ral guanine nucleotide dissociation stimulator-like 2)
Signalling relations curated in SPIKE. Organism: Homo sapiens.

Member of: RAL-GEFs (family)
Interacts with: KAT7 (IP) [PMID 16169070]; EEF1G (IP) [PMID 16169070]; CRMP1 (IP) [PMID 16169070]; KAT5 (IP) [PMID 16169070]; RAP1B (IP) [PMID 16189514]; HRAS (Y2H) [PMID 20936779]; UNC119 (IP) [PMID 16169070]; CCDC90B (Y2H) [PMID 16169070]